A KEGG ortholog group

[Pathways]
* ABC transporters (map02010)
* Efferocytosis (map04148)
* Fat digestion and absorption (map04975)
* Cholesterol metabolism (map04979)
* Lipid and atherosclerosis (map05417)

[Diseases]
* Tangier disease (H00159)
* Hypoalphalipoproteinemia (H00930)
* Atherosclerosis (H02505)

[Functional classification]
* KEGG Orthology (KO) > Brite Hierarchies > Protein families: signaling and cellular processes > Transporters
* Transporters > ABC transporters, eukaryotic type > ABCA (ABC1) subfamily > ABCA1, 2, 3, 4, 7, 12, 13 subgroups

Name of this ortholog: ATP-binding cassette, subfamily A (ABC1), member 1
KEGG ortholog K05641
Symbol: ABCA1

[Genes in model organisms]
* Homo sapiens (human): ABCA1
* Mus musculus (house mouse): Abca1
* Caenorhabditis elegans (nematode): abt-2
* Rattus norvegicus (rat): Abca1
* Danio rerio (zebrafish): abca1b, abca1a, abca7

[Cross-references]
* TC: 3.A.1.211

[References]
* Oram JF and Vaughan AM. ABCA1-mediated transport of cellular cholesterol and phospholipids to HDL apolipoproteins. Curr Opin Lipidol 11:253-60 (2000) doi:10.1097/00041433-200006000-00005
* Langmann T et al. Molecular cloning of the human ATP-binding cassette transporter 1 (hABC1): evidence for sterol-dependent regulation in macrophages. Biochem Biophys Res Commun 257:29-33 (1999) doi:10.1006/bbrc.1999.0406
